Reaction: H2O + O2 + 5,6-EET <-> 5,6-Epoxy-12-hydroxyeicosatrienoic acid (SABIO-RK)

Homo sapiens: arachidonate 12-lipoxygenase (EC 1.13.11.31).
  - O2 + H2O + 5,6-EET => 5,6-Epoxy-12-hydroxyeicosatrienoic acid; rate law Michaelis-Menten; recombinant; pH 7.4, 37 °C; concentration(unknown compound) 0.01 mg/ml, Vmax 1.641e-05 ± 9.717e-07 mol s^-1 g^-1, Km(5,6-EET) 1.43e-05 ± 3e-07 M, concentration(5,6-EET) 4e-06 to 6.5e-05 M